Operon: glpFKX
Species: Escherichia coli K-12 MG1655
Database: RegulonDB 14.5
Location: 4114569-4118090, reverse strand
Promoter sequences: the transcription start is the capital letter

Genes in order:
1. glpF (b3927): glycerol facilitator
2. glpK (b3926): glycerol kinase
3. glpX (b3925): fructose-1,6-bisphosphatase 2

Transcription units:
- glpF, glpK; activated by [2Fe-2S] cluster. Weak evidence, PMID 37026477.
- glpF, glpK, glpX, from promoter glpFp (sigma70), start -71 from glpF, sequence ggcacacacattttaagttcgatatttctcgtttttgctcgttaacgataagtttacagcAtgcctacaagcatcgtggag; activated by CRP-cyclic-AMP; repressed by GlpR; ends at a mapped terminator. Strong evidence, PMID 1372899, 1400248, 2170343, 22248543.
